Mycolipanoic-Acids (cpd36106) in ModelSEED biochemistry

formula C26H50O2R, charge -1; SMILES *CCCCCCCCCCCCCCCCC[C@H](C)C[C@H](C)C[C@H](C)C(=O)[O-]

Synonyms: a (2S,4S,6S)-2,4,6-trimethyl-very-long-chain fatty acid; a mycolipanic acid; a mycolipanoate; a mycothianoate; a mycothianoic acid

MetaCyc Mycolipanoic-Acids

Formed in:
- H2O + Mycolipanoyl-MSL3 <=> H+ + ACP + Mycolipanoic-Acids (rxn46495)
Consumed in:
- ATP + CoA + Mycolipanoic-Acids <=> PPi + AMP + Mycolipanoyl-CoA (rxn44145)